# CDC23 (cell division cycle 23)

Organism: Homo sapiens
Source: PhosphoSitePlus regulatory sites

Modified sites with a known effect (1):
- S588 phosphorylation: NTPTRRVsPLNLSSV | process: DNA repair, altered | PMID 38433256

Protein type: Cell cycle regulation
UniProt: Q9UJX2
